Reaction: beta-D-fructose 6-phosphate (MNXM1107898) + Carboxylate (MNXM739615) = D-fructose (MNXM1363862) + an acyl phosphate (MNXM1999)
Not balanced or not checked.

The same reaction in each source database:
- KEGG: Acyl phosphate + D-Fructose <=> Carboxylate + D-Fructose 6-phosphate

Names: acyl-phosphate:D-fructose phosphotransferase; acyl-phosphate--hexose phosphotransferase
EC numbers: 2.7.1.61 (acyl-phosphate--hexose phosphotransferase)
Source identifiers: KEGG R08406
MetaNetX MNXR150250
